Text mining of the figure suggests these Homo sapiens genes: PSD2, PGS1, PGP
Text mining of the figure suggests these Mus musculus genes: tp, Psd2, Ps, Pgs1, Pgp

Caption: PA required for CL biosynthesis is imported from the ER to the OMM by an unknown mechanism. Ups1-Mdm35 mediates transport of PA from OMM to the IMM. CL biosynthesis occurs exclusively in the mitochondria via four enzyme-catalysed reactions carried out by IMM-associated Tam41, Pgs1, Gep4, and Crd1. The resulting nascent CL (CLp) undergoes remodeling via sequential deacylation and reacylations reactions catalysed by Cld1 and Taz1, respectively, to form mature CL (CLm). The mechanism by which CLm is transported from the IMM to the OMM remains to be elucidated. PE biosynthesis in yeast is accomplished by four different pathways: 1) Psd1-catalyzed decarboxylation of PS in the mitochondria, 2) Psd2-catalyzed decarboxylation of PS in the endosome, 3) incorporation of Etn in to PE via the cytosolic/ER Kennedy pathway enzymes Eki1, Ect1, and Ept1, 4) Ale1 catalysed conversion of lysoPE to PE in the ER or the mitochondrial associated membranes. The mechanism by which PS is transported from ER to mitochondria remains unclear, although membrane contact site structures like the ER-mitochondria encounter structure (ERMES) has been proposed to play a role in this process. Ups2 and Mdm35 transport PS from the outer mitochondrial membrane (OMM) to the inner mitochondrial membrane (IMM). PE biosynthesized in the ER can also be trafficked to IMM by an unknown mechanism. The mechanism of PE export is also currently unknown. ATP, adenosine triphosphate; ADP, adenosine diphosphate; CTP, cytidine triphosphate; PPi, pyrophosphate; CDP, cytidine diphosphate; DAG, diacylglycerol; CMP, cytidine monophosphate; PA, phosphatidic acid; PS, phosphatidylserine; PE, phosphatidylethanolamine; CLp, precursor cardiolipin; CLm, mature cardiolipin; MLCL, monolysocardiolipin; PG, phosphatidylglycerol; PGP, phosphatidylglycerol phosphate.
Paper: The role of non-bilayer phospholipids in mitochondrial structure and function. Writoban Basu Ball, et al. FEBS Lett. ;592(8):1273-1290. PMC5918238, F3
Pathway figure: Non-bilayer phospholipids in mitochondrial structure and function
